# probable NAD-dependent epimerase/dehydratase WbpK (wbpK, PA3146)

Organism: Pseudomonas aeruginosa PAO1
Location: Cytoplasmic
General function: O antigen biosynthetic process
Specific function: coenzyme binding, catalytic activity, NAD binding